Pathway figure: Application of the PHENotype SIMulator for rapid identification of potential candidates in effective COVID-19 drug repurposing
Paper: Application of the PHENotype SIMulator for rapid identification of potential candidates in effective COVID-19 drug repurposing. Naomi I. Maria, et al. Heliyon. 2023 Mar 6 ;9(3):e14115. PMC9986505, F1

Caption: Schematic representation of the PHENSIM Drug repurposing Strategy. Outline for our approach to acquire a cell-specific viral signature in silico and formulate repurposing hypotheses: (a) first, logFold Changes (logFCs) of Differentially Expressed Genes (DEGs) arising from transcriptomic genome wide expression analysis of infected vs. baseline uninfected cells are used to represent a virus in the meta-pathway; (b) then, we run the PHENSIM simulation by upregulating the viral node; (c) therefore, we collect all perturbation values computed by PHENSIM for pathway endpoints to define a cell-specific pathogen signature. (d) The same process is applied to expression data arising from whole transcriptome-wide expression analysis of treated vs. mock-treated cell lines, (e) to perform a PHENSIM simulation of the drug activity, (f) yielding a cell-specific drug signature. (g) Thus, this process is iterated for each drug we wish to test and collected in a database of drug signatures. (h) Finally, a Pearson correlation analysis between the pathogen and each drug signature is used to score repurposing candidates, yielding hypothesis for further laboratory tests. In panels (a) and (d), we report upregulated DEGs in red and downregulated ones in blue. In panels (c), (f), and (g), we report positively perturbated endpoints in green and negatively perturbated endpoints in blue. Finally, in panel (h), negative correlation (reported in green) predicts promising drug candidates that inhibit the pathogen signature and positive correlation (reported in red) suggests exacerbation of the viral signature when introducing the drug.
